Curated chemical-gene interactions, Comparative Toxicogenomics Database
Organism: Oryctolagus cuniculus

The compound results in increased expression of protein:
- MAPK1, MAPK3, PCNA, PRKCZ (PMID 17122163)
- AQP5 (PMID 17462161)

The compound results in increased expression of mRNA:
- ADRA1A, ADRA1B, ADRA1D (PMID 17122163)
- NPPB (PMID 17257893)

The compound results in increased phosphorylation of protein:
- MAPK1, MAPK3, PRKCZ (PMID 17122163)

The compound results in increased activity of protein:
- AMY1 (PMID 17122163)

The compound affects the localization of protein:
- AQP5 (PMID 17122163)

The compound results in decreased expression of mRNA:
- SLC8A1 (PMID 17257893)

Interactions in context:
- [1H-(1,2,4)oxadiazolo(4,3-a)quinoxalin-1-one results in decreased activity of GUCA1A protein] which affects the susceptibility to the compound (PMID 15933248)
- NOS2 protein affects the reaction [[1H-(1,2,4)oxadiazolo(4,3-a)quinoxalin-1-one results in decreased activity of GUCA1A protein] which affects the susceptibility to the compound] (PMID 15933248)
- NOS2 protein results in decreased susceptibility to the compound (PMID 15933248)
- bisindolylmaleimide I inhibits the reaction [the compound results in increased expression of NPPB mRNA] (PMID 17257893)
- Prazosin inhibits the reaction [the compound results in increased expression of NPPB mRNA] (PMID 17257893)
- bisindolylmaleimide I inhibits the reaction [the compound inhibits the reaction [SLC22A8 protein results in increased uptake of estrone sulfate]] (PMID 15238352)
- the compound inhibits the reaction [SLC22A8 protein results in increased uptake of estrone sulfate] (PMID 15238352)
- bisindolylmaleimide I inhibits the reaction [the compound results in decreased expression of SLC8A1 mRNA] (PMID 17257893)
- Prazosin inhibits the reaction [the compound results in decreased expression of SLC8A1 mRNA] (PMID 17257893)

Effects on cell and tissue processes:
- the compound results in increased apoptotic process, in Cornea, Epithelial Cells (PMID 31605733)
- the compound results in increased cellular response to DNA damage stimulus, in Cornea, Epithelial Cells (PMID 31605733)
- 4-Aminopyridine inhibits the reaction [empagliflozin inhibits the reaction [the compound results in increased positive regulation of vasoconstriction]], in Aorta (PMID 32717242)
- Acetylcholine inhibits the reaction [the compound results in increased positive regulation of vasoconstriction], in Carotid Arteries (PMID 27421582)
- empagliflozin inhibits the reaction [the compound results in increased positive regulation of vasoconstriction], in Aorta (PMID 32717242)
- KT 5823 inhibits the reaction [empagliflozin inhibits the reaction [the compound results in increased positive regulation of vasoconstriction]], in Aorta (PMID 32717242)
- the compound results in increased positive regulation of vasoconstriction, in Aorta (PMID 32717242)
- the compound results in increased positive regulation of vasoconstriction, in Carotid Arteries (PMID 27421582)
- the compound results in increased regulation of blood pressure, in Blood Vessels (PMID 10961466)
- Phentolamine inhibits the reaction [the compound results in increased vasoconstriction], in Kidney, Blood Vessels (PMID 6092385)
- the compound results in increased vasoconstriction, in Aorta (PMID 7620700)
- the compound results in increased vasoconstriction, in Kidney, Blood Vessels (PMID 6092385)
- Prazosin inhibits the reaction [the compound results in increased vasoconstriction], in Kidney, Blood Vessels (PMID 6092385)
- the compound results in increased vasodilation, in Femoral Artery (PMID 1953605)

Compound: Phenylephrine (MeSH D010656)
